Pathway figure: Joint together: The etiology and pathogenesis of ankylosing spondylitis
Paper: Joint together: The etiology and pathogenesis of ankylosing spondylitis. Yuehan Xiong, et al. Front Immunol. 2022;13:996103. PMC9619093, F1

Caption: Three different ways resting/naïve T lymphocytes become activated. Activation by the first encounter requires naïve lymphocytes associated with professional antigen-presenting cells, namely, dendritic cells. The second encounter with the antigen is enough to generate a fast, strong response for memory lymphocytes in the resting state. Hypotheses based on the canonical first/second encounter models led to an exploration of potential cross-reactive antigens that elicit spondyloarthritis after pathogen infection. With improved knowledge of the immune regulatory network, the antigen-independent activation of T cells has been identified, which provides a possible pathway for autoreactive T cells that bypasses central tolerogenesis mechanisms.
